NPPC: pathway-derived functional interactions
Reactome functional interaction network. Organism: Homo sapiens.

- NPPC is acted on by [expression control] CTCF.
- NPPC is functionally linked, without direction, to [same complex, shared input] NPR2.